Text mining of the figure suggests these Drosophila melanogaster genes: gcm, upd2, upd3

Caption: (a) gcm> hopTum-l activates the Jak/Stat pathway exclusively in the hemocytes at embryonic stage. This leads to the production of the Upd2/Upd3 pro-inflammatory cytokines in those cells and to the activation of the Jak/Stat pathway in the larval muscles. This ultimately results in the formation of melanotic tumors and in lymph gland histolysis. When gcm> hopTum-l is combined with gcm KD (b), the levels of the inhibitors of the Jak/Stat pathway controlled by Gcm (i.e. Ptp61F, Socs36E and Socs44A) decrease in the embryonic hemocytes. This leads to a stronger activation of the Jak/Stat pathway in embryonic hemocytes, which enhances the production of Upd2/Upd3 and the activation of the Jak/Stat pathway in the muscles. As a consequence, gcm> hopTum-l, gcm KD animals display stronger phenotypes in terms of lymph gland histolysis and melanotic tumors.
Paper: Embryonic hematopoiesis modulates the inflammatory response and larval hematopoiesis in Drosophila. Wael Bazzi, et al. eLife. 2018;7:e34890. PMC6040882, F11
Pathway figure: Schematic model on the molecular cascade leading to tumor formation upon Jak/Stat activation in the embryonic hemocytes
